Organism: Rickettsia conorii (strain ATCC VR-613 / Malish 7)

Sub-pathway: protoheme from protoporphyrin-IX
Step 1 of 1: Ferrochelatase, gene hemH (RC1373), UniProt Q92FV4, EC 4.98.1.1
  heme b + 2 H(+) = protoporphyrin IX + Fe(2+) [RHEA:22584]
  Location: Cytoplasm
  Function: Catalyzes the ferrous insertion into protoporphyrin IX.
  Evidence for the pathway: by sequence model

Pathway: protoheme biosynthesis (porphyrin-containing compound metabolism) in Rickettsia conorii (strain ATCC VR-613 / Malish 7).
